Type: complex
Organism: Homo sapiens

Targets:
- [this complex] up-regulates the activity of RAB1A as a GTPase-activating protein. PMID 27066478

Regulator: TRAPP III complex, TRAPPC2B variant
Identifier: SIGNOR-C569
Members: TRAPPC2L, TRAPPC3, TRAPPC2B, TRAPPC11, TRAPPC4, TRAPPC8, TRAPPC1, TRAPPC12, TRAPPC5, TRAPPC6A